A KEGG ortholog group

Pathways
Calcium signaling pathway (map04020)

Functional classification
KEGG Orthology (KO) > Brite Hierarchies > Protein families: genetic information processing > Membrane trafficking
KEGG Orthology (KO) > Brite Hierarchies > Protein families: signaling and cellular processes > Ion channels
Membrane trafficking > Exocytosis > Others > ER-PM contacts associated proteins
Ion channels > Other channels > Calcium channel, calcium release-activated (Orai)

Name of this ortholog: calcium release-activated calcium channel protein 2
KEGG ortholog K16057
Symbol: ORAI2

Genes in model organisms
Homo sapiens (human): ORAI2
Mus musculus (house mouse): Orai2
Rattus norvegicus (rat): Orai2
Danio rerio (zebrafish): orai2

Cross-references
TC: 1.A.52.1.3

References
Gross SA et al. Murine ORAI2 splice variants form functional Ca2+ release-activated Ca2+ (CRAC) channels. J Biol Chem 282:19375-84 (2007) doi:10.1074/jbc.M701962200
